Source: MetaCyc pathway diagram

Processes:
1. asp + O2 => H+ + 2-iminosuccinate + hydrogen peroxide
   catalysed by: L-aspartate oxidase (inhibited by NAD+); L-aspartate oxidase [chloroplast]; NadB (needs or is activated by FAD) (inhibited by 2-iminosuccinate, cibacron blue 3GA, NAD+, meso-tartrate)
2. DHAP + 2-iminosuccinate => phosphate + 2 H2O + quinolinate
   catalysed by: NadA (needs or is activated by a [4Fe-4S] iron-sulfur cluster) (inhibited by O2); quinolinate synthase [chloroplast]
3. quinolinate + PRPP + 2 H+ => diphosphate + NaMN + CO2
   catalysed by: quinolinate phosphoribosyltransferase (decarboxylating); quinolinate phosphoribosyltransferase (decarboxylating) (needs or is activated by Mg2+) (inhibited by picolinate); quinolinate phosphoribosyltransferase (decarboxylating) [chloroplast]; nicotinate-nucleotide pyrophosphorylase [carboxylating]; quinolinate phosphoribosyl transferase (decarboxylating)
4. NaMN + H2O => D-ribofuranose 5-phosphate + nicotinate + H+
   catalysed by: NaMN nucleosidase
5. H+ + nicotinate + NADPH => 3,6-dihydronicotinate + NADP+
6. 2 H+ + 3,6-dihydronicotinate => CO2 + 1,2-dihydropyrimidine
7. SAM + putrescine => N-methylputrescine + SAH + H+
   catalysed by: putrescine N-methyltransferase (inhibited by n-butylamine, cadaverine); putrescine N-methyltransferase; putrescine N-methyltransferase (inhibited by p-chloromercuribenzoate, Ag+); putrescine N-methyltransferase (inhibited by SAH, 2-norbornanamine, Mn2+, n-butylamine, cyclohexylamine, Zn2+, Cu2+)
8. N-methylputrescine + O2 + H2O => ammonium + hydrogen peroxide + N-methylaminobutanal
   catalysed by: N-methylputrescine oxidase; N-methylputrescine oxidase (needs or is activated by Cu2+, pyrroloquinoline quinone) (inhibited by Hg2+, N-methylbutylamine, N-methylpropylamine, Cu2+, p-chloromercuriphenylsulfonate, Cd2+, potassium cyanide)
9. N-methylaminobutanal => H2O + N-methyl-Δ1-pyrrolinium cation
10. N-methyl-Δ1-pyrrolinium cation + 1,2-dihydropyrimidine => 3,6-dihydronicotine + H+
11. NADP+ + 3,6-dihydronicotine => (S)-nicotine + H+ + NADPH
12. 2 NADPH + (S)-nicotine + H+ + 2 O2 => nornicotine + 2 NADP+ + 2 H2O + formate
   catalysed by: nicotine demethylase

Pathway name: superpathway of nicotine biosynthesis

Identifier: PWY-7342
